Pathway figure: Sphingolipid Metabolism Correlates with Cerebrospinal Fluid Beta Amyloid Levels in Alzheimer’s Disease
Paper: Sphingolipid Metabolism Correlates with Cerebrospinal Fluid Beta Amyloid Levels in Alzheimer’s Disease. Alfred N. Fonteh, et al. PLoS One. 2015;10(5):e0125597. PMC4418746, F7

Caption: A) Pro-aSMase is distributed between the Golgi secretory pathway and the lysosomal pathway. B) SMase, ceramidase and phospholipases can induce the formation of secretory vesicles or blebbing of plasma membranes to generate nano- or micro-sized particles with different SP composition. C) Secreted aSMase (S-aSMase) plays a role in endocytosis, membrane repair or remodeling. D) Endocytosis mediated by aSMase influences amyloid precursor protein processing and the concentration of Aβ. E) Lysosomal aSMase (L-aSMase) plays a role in the fusion of phagophores with lysosomes, resulting in autophagocytosis (F). Any dysfunction in this sphingolipid metabolic pathway, such as the decrease in secretory aSMase in AD, will result in changes in the physical properties of cellular membranes, anomaly in exocytosis/endocytosis, defective trafficking of lipids and membrane-anchored proteins, resulting in dysfunctional membrane repair, and altered Aβ excretion. Abbreviations used on Fig 7. GP, glycerophospholipids; SM, sphingomyelin; Cer, ceramide; S_aSMase, secretory acid sphingomyelinase; L_aSMase, lysosomal acid sphingomyelinase; mb_nSMase, membrane bound neutral sphingomyelinase; APP, amyloid precursor protein.
